Data on one enzyme class from the literature (BRENDA) (part 1 of 7)
Reaction: Cleavage of gelatin type I and collagen types IV, V, VII, X. Cleaves the collagen-like sequence Pro-Gln-Gly-/-Ile-Ala-Gly-Gln

Enzyme: EC 3.4.24.24: gelatinase A.
Class: Hydrolases > Acting on peptide bonds (peptidases) > Metalloendopeptidases
Synonyms: 72 kDa Gelatinase, 72 kDa Gelatinase type A, 72 kDa type IV collagenase, 72-kDa Gelatinase, Collagenase IV, Collagenase type IV, GelA, gelatinase A, human gelatinase A, human matrix metalloproteinase 2, human matrix metalloproteinase-2, matrix metallopeptidase 2, matrix metalloprotease 2, Matrix metalloproteinase 2, matrix metalloproteinase-2, matrix metalloprotenase-2, metalloproteinase-2, metrix metalloproteinase-2, MMP 2, MMP-2, MMP2, Type IV collagen metalloproteinase, Type IV collagenase, Type IV collagenase/gelatinase
Protein:
- Homo sapiens, Oryctolagus cuniculus, Gallus gallus, Rattus norvegicus, Mus musculus, Xenopus laevis, synthetic construct, Bos taurus, Canis lupus familiaris, Meriones unguiculatus [Netzel-Arnett 1993, Okada 1990, Murphy 1985, Collier 1988, Imai 1995, Aimes 1995, Fridman 1993, Willenbrock 1993, Miyazaki 1993, Kolkenbrock 1994, LePage 1995, Gohlke 1996, Libson 1995, Murphy 1995, Fridman 1995, Lee 1995, Ochieng 1995, Collier 2001, Wang 2006, Xu 2005, Rossello 2004, Banerji 2004, Hasebe 2006, Calabro 2004, Karagiannis 2004]
- further papers [Gehrmann 2004, Gonzalez-Cuevas 2006, Ikejiri 2005, Das 2004, Monaco 2007, Xu 2007, Moroy 2007, Falcinelli 2007, Emara 2006, Hwang 2006, Kim 2006, Strek 2007, Higashi 2008, Jin 2007, Mazzoni 2007, Gao 2007, Rutges 2008, Robinet 2008, Wu 2007, Nakaichi 2007, Whitlock 2007, Tao 2009, Lisboa 2009, Sato 2009, Momi 2009]
- further papers [Marquez-Aguirre 2009, Akers 2012, Santos 2011, Koo 2010, Zhang 2011, Diaz 2010]
- Fisher344 rats; Rattus norvegicus [Zhao 2007]
- MMP-2 is a constitutive enzyme; Homo sapiens [Bogusiewicz 2007]
- Sprague-Dawley rats; Rattus norvegicus [Mountain 2007]
- expression in Escherichia coli; Homo sapiens [Banyai 1994]
- human; Homo sapiens [Hutton 1998, Feng 2002, Gehrmann 2002, Tordai 1999, Lee 2002, Bigg 1997, Olson 1997, Wallon 1997, Chen 2002, Higashi 2003, Lauer-Fields 2003, Tamura 1998, Cheng 2003, Briknarova 1999]
- male; Rattus norvegicus, Rattus norvegicus Wistar [Gomes 2011]
- newborn undergoing hypoxia and reoxygenation; Sus scrofa [Emara 2006]
- patients with benign prostate hyperplasia or prostate cancer; Homo sapiens [Khorramizadeh 2005]
- patients with bladder cancer; Homo sapiens [Di Carlo 2006]
- patients with degenerative disc disease; Homo sapiens [Kozaci 2006]
- patients with oral squamous cell carcinomas; Homo sapiens [Kato 2005]
- patients with pleural effusions, such as malignant pleural effusion, breast carcinoma or lung carcinoma; Homo sapiens [Di Carlo 2005]
- recombinant enzyme; Homo sapiens [Tam 2004, Xu 2004]
- recombinant enzyme expressed in NSO mouse myeloma cells; Homo sapiens [Nguyen 1993]
- recombinant enzyme expressed in a Vaccinia virus-mammalian cell expression system; Homo sapiens [Ochieng 1994]
- recombinant wild-type from a myeloma cell expression system; Homo sapiens [Allan 1995]
- synthetic gene in which two polypeptide fragments of the catalytic domain are joined with the deletion of the 19000 MW fibronectin-like insert of the catalytic domain, expressed in Escherichia coli; Homo sapiens [Ye 1995]
- A0A2P9J4V0 (i.e. Stichopus japonicas); Apostichopus japonicus [Yan 2018]
- A0A5H2QHE4 (i.e. Penaeus vannamei); Penaeus vannamei [Lian 2019]
- M4VLM9 (gene MMP-2); Cyprinus carpio [Wang 2014]
- MMP2 (P08253); Homo sapiens [Sariahmetoglu 2007, Kawagoe 2013, Musumeci 2015, Koo 2012, Higashi 2013, Goncalves 2012, Ren 2019, Nishihama 2018, Baez 2019, Abu Bakar 2019, Jana 2016, Nicolai 2017]
- MMP2 (P08253) (Tunesian population); Homo sapiens [Nejima 2017]
- MMP2 (P08253) (human); Homo sapiens [Kleifeld 2001, Chen 2003, Rosenblum 2003]
- Mmp2 (P33434) (gene Mmp2); Mus musculus, Mus musculus BALB/c [Bauters 2015]
- Mmp2 (P33436); Rattus norvegicus [Ren 2019, Kopaliani 2016]
- MMP2 (Q90611); Gallus gallus, Gallus gallus Hy-Line Brown [Lesniak-Walentyn 2016]

References:
[Netzel-Arnett 1993] Netzel-Arnett, S.; Sang, Q.X.; Moore, W.G.I.; Navre, M.; Birkedal-Hansen, H.; van Wart, H.E. Comparative sequence specificities of human 72- and 92-kDa gelatinases (type IV collagenases) and PUMP (matrilysin) (1993), Biochemistry, 32, 6427-6432.
[Okada 1990] Okada, Y.; Morodomi, T.; Enghild, J.J.; Suzuki, K.; Yasui, A.; Nakanishi, I.; Salvesen, G.; Nagase, H. Matrix metalloproteinase 2 from human rheumatoid synovial fibroblasts. Purification and activation of the precursor and enzymic properties (1990), Eur. J. Biochem., 194, 721-730.
[Murphy 1985] Murphy, G.; McAlpine, C.G.; Poll, C.T.; Reynolds, J.J. Purification and characterization of a bone metalloproteinase that degrades gelatin and types IV and V collagen (1985), Biochim. Biophys. Acta, 831, 49-58.
[Collier 1988] Collier, I.E.; Wilhelm, S.M.; Eisen, A.Z.; Marmer, B.L.; Grant, G.A.; Seltzer, J.L.; Kronberger, A.; He, C.; Bauer, E.A.; Goldberg, G.I. H-ras oncogene-transformed human bronchial epithelial cells (TBE-1) secrete a single metalloprotease capable of degrading basement membrane collagen (1988), J. Biol. Chem., 263, 6579-6587.
[Nguyen 1993] Nguyen, Q.; Murphy, G.; Hughes, C.E.; Mort, J.S.; Roughley, P.J. Matrix metalloproteinases cleave at two distinct sites on human cartilage link protein (1993), Biochem. J., 295, 595-598.
[Ochieng 1994] Ochieng, J.; Fridman, R.; Nangia-Makker, P.; Kleiner, D.E.; Liotta, L.A.; Stetler-Stevenson, W.G.; Raz, A. Galectin-3 is a novel substrate for human matrix metalloproteinases-2 and -9 (1994), Biochemistry, 33, 14109-14114.
[Allan 1995] Allan, J.A.; Docherty, A.J.P.; Barker, P.J.; Huskisson, N.S.; Reynolds, J.J.; Murphy, G. Binding of gelatinases A and B to type-I collagen and other matrix components (1995), Biochem. J., 309, 299-306.
[Imai 1995] Imai, K.; Shikata, H.; Okada, Y. Degradation of vitronectin by matrix metalloproteinases-1, -2, -3, -7 and -9 (1995), FEBS Lett., 369, 249-251.
[Aimes 1995] Aimes, R.T.; Quingley, J.P. Matrix metalloproteinase-2 is an interstitial collagenase. Inhibitor-free enzyme catalyzes the cleavage of collagen fibrils and soluble native type I collagen generating the specific 3/4- and 1/4-length fragments (1995), J. Biol. Chem., 270, 5872-5876.
[Fridman 1993] Fridman, R.; Bird, R.E.; Hoyhta, M.; Oelkuct, M.; Komarek, D.; Liang, C.M.; Berman, M.L.; Liotta, L.A.; Stetler-Stevenson, W.G.; Fuerst, T.R. Expression of human recombinant 72 kDa gelatinase and tissue inhibitor of metalloproteinase-2 (TIMP-2): characterization of complex and free enzyme (1993), Biochem. J., 289, 411-416.
[Willenbrock 1993] Willenbrock, F.; Crabbe, T.; Slocombe, P.M.; Sutton, C.W.; Docherty, A.J.P.; Cockett, M.I.; O'Shea, M.; Brocklehurst, K.; Phillips, I.R.; Murphy, G. The activity of the tissue inhibitors of metalloproteinases is regulated by C-terminal domain interactions: a kinetic analysis of the inhibition of gelatinase A (1993), Biochemistry, 32, 4330-4337.
[Miyazaki 1993] Miyazaki, K.; Funahashi, K.; Numata, Y.; Koshikawa, N.; Akaogi, K.; Kikkawa, Y.; Yasumitsu, H.; Umeda, M. Purification and characterization of a two-chain form of tissue inhibitor of metalloproteinases (TIMP) type 2 and a low molecular weight TIMP-like protein (1993), J. Biol. Chem., 268, 14387-14393.
[Banyai 1994] Banyai, L.; Tordai, H.; Patthy, L. The gelatin-binding site of human 72 kDa type IV collagenase (gelatinase A) (1994), Biochem. J., 298, 403-407.
[Kolkenbrock 1994] Kolkenbrock, H.; Hecker-Kia, A.; Orgel, D.; Ruppitsch, W.; Ulbrich, N. Activity of ternary gelatinase A-TIMP-2-matrix metallo-proteinase complexes (1994), Biol. Chem. Hoppe-Seyler, 375, 589-595.
[Ye 1995] Ye, Q.Z.; Johnson, L.L.; Yu, A.E.; Hupe, D. Reconstructed 19 kDa catalytic domain of gelatinase A is an active proteinase (1995), Biochemistry, 34, 4702-4708.
[LePage 1995] LePage, R.N.; Fosang, A.J.; Fuller, S.J.; Murphy, G.; Evin, G.; Beyreuther, K.; Masters, C.L.; Small, D.H. Gelatinase A possesses a beta-secretase-like activity in cleaving the amyloid protein precursor of Alzheimers disease (1995), FEBS Lett., 377, 267-270.
[Gohlke 1996] Gohlke, U.; Gomis-Ruth, F.X.; Crabbe, T.; Murphy, G.; Docherty, A.J.P.; Bode, W. The C-terminal (haemopexin-like) domain structure of human gelatinase A (MMP2): structural implications for its function (1996), FEBS Lett., 378, 126-130.
[Libson 1995] Libson, A.M.; Gittis, A.G.; Collier, I.E.; Marmer, B.L.; Goldberg, G.I.; Lattman, E.E. Crystal structure of the haemopexin-like C-terminal domain of gelatinase A [letter] (1995), Nat. Struct. Biol., 2, 938-942.
[Murphy 1995] Murphy, G.; Crabbe, T. Gelatinases A and B (1995), Methods Enzymol., 248, 470-484.
[Fridman 1995] Fridman, R.; Toth, M.; Pena, D.; Mobashery, S. Activation of progelatinase B (MMP-9) by gelatinase A (MMP-2) (1995), Cancer Res., 55, 2548-2555.
[Lee 1995] Lee, H.J.; Chung, M.C.; Lee, C.H.; Chun, H.K.; Kho, Y.H. Purification of progelatinase A (matrix metalloproteinase 2) and a tissue inhibitor of metalloproteinase-2 (TIMP-2) from T98G human glioblastoma cells (1995), J. Biochem. Mol. Biol., 28, 33-39.
[Ochieng 1995] Ochieng, J.; Warfield, P.; Green, B. Interactions of gelatinases with soluble and immobilized fetuin and asialofetuin (1995), Arch. Biochem. Biophys., 322, 250-255.
[Hutton 1998] Hutton, M.; Willenbrock, F.; Brocklehurst, K.; Murphy, G. Kinetic analysis of the mechanism of interaction of full-length TIMP-2 and gelatinase A: evidence for the existence of a low-affinity intermediate (1998), Biochemistry, 37, 10094-10098.
[Feng 2002] Feng, Y.; Likos, J.J.; Zhu, L.; Woodward, H.; Munie, G.; McDonald, J.J.; Stevens, A.M.; Howard, C.P.; De Crescenzo, G.A.; Welsch, D.; Shieh, H.S.; Stallings, W.C. Solution structure and backbone dynamics of the catalytic domain of matrix metalloproteinase-2 complexed with a hydroxamic acid inhibitor (2002), Biochim. Biophys. Acta, 1598, 10-23.
[Gehrmann 2002] Gehrmann, M.; Briknarova, K.; Banyai, L.; Patthy, L.; Llinas, M. The col-1 module of human matrix metalloproteinase-2 (MMP-2): structural/functional relatedness between gelatin-binding fibronectin type II modules and lysine-binding kringle domains (2002), Biol. Chem., 383, 137-148.
[Collier 2001] Collier, I.E.; Saffarian, S.; Marmer, B.L.; Elson, E.L.; Goldberg, G. Substrate recognition by gelatinase A: the C-terminal domain facilitates surface diffusion (2001), Biophys. J., 81, 2370-2377.
[Tordai 1999] Tordai, H.; Patthy, L. The gelatin-binding site of the second type-II domain of gelatinase A/MMP-2 (1999), Eur. J. Biochem., 259, 513-518.
[Lee 2002] Lee, S.J.; Jang, J.W.; Kim, Y.M.; Lee, H.I.; Jeon, J.Y.; Kwon, Y.G.; Lee, S.T. Endostatin binds to the catalytic domain of matrix metalloproteinase-2 (2002), FEBS Lett., 519, 147-152.
[Bigg 1997] Bigg, H.F.; Shi, Y.E.; Liu, Y.E.; Steffensen, B.; Overall, C.M. Specific, high affinity binding of tissue inhibitor of metalloproteinases-4 (TIMP-4) to the COOH-terminal hemopexin-like domain of human gelatinase A. TIMP-4 binds progelatinase A and the COOH-terminal domain in a similar manner to TIMP-2 (1997), J. Biol. Chem., 272, 15496-15500.
[Olson 1997] Olson, M.W.; Gervasi, D.C.; Mobashery, S.; Fridman, R. Kinetic analysis of the binding of human matrix metalloproteinase-2 and -9 to tissue inhibitor of metalloproteinase (TIMP)-1 and TIMP-2 (1997), J. Biol. Chem., 272, 29975-29983.
[Wallon 1997] Wallon, U.M.; Overall, C.M. The hemopexin-like domain (C domain) of human gelatinase A (matrix metalloproteinase-2) requires Ca2+ for fibronectin and heparin binding. Binding properties of recombinant gelatinase A C domain to extracellular matrix and basement membrane components (1997), J. Biol. Chem., 272, 7473-7481.
[Kleifeld 2001] Kleifeld, O.; Kotra, L.P.; Gervasi, D.C.; Brown, S.; Bernardo, M.M.; Fridman, R.; Mobashery, S.; Sagi, I. X-ray absorption studies of human matrix metalloproteinase-2 (MMP-2) bound to a highly selective mechanism-based inhibitor. comparison with the latent and active forms of the enzyme (2001), J. Biol. Chem., 276, 17125-17131.
[Chen 2002] Chen, E.I.; Kridel, S.J.; Howard, E.W.; Li, W.; Godzik, A.; Smith, J.W. A unique substrate recognition profile for matrix metalloproteinase-2 (2002), J. Biol. Chem., 277, 4485-4491.
[Higashi 2003] Higashi, S.; Miyazaki, K. Identification of a region of beta-amyloid precursor protein essential for its gelatinase A inhibitory activity (2003), J. Biol. Chem., 278, 14020-14028.
[Chen 2003] Chen, E.I.; Li, W.; Godzik, A.; Howard, E.W.; Smith, J.W. A residue in the S2 subsite controls substrate selectivity of matrix metalloproteinase-2 and matrix metalloproteinase-9 (2003), J. Biol. Chem., 278, 17158-17163.
[Lauer-Fields 2003] Lauer-Fields, J.L.; Sritharan, T.; Stack, M.S.; Nagase, H.; Fields, G.B. Selective hydrolysis of triple-helical substrates by matrix metalloproteinase-2 and -9 (2003), J. Biol. Chem., 278, 18140-18145.
[Rosenblum 2003] Rosenblum, G.; Meroueh, S.O.; Kleifeld, O.; Brown, S.; Singson, S.P.; Fridman, R.; Mobashery, S.; Sagi, I. Structural basis for potent slow binding inhibition of human matrix metalloproteinase-2 (MMP-2) (2003), J. Biol. Chem., 278, 27009-27015.
[Tamura 1998] Tamura, Y.; Watanabe, F.; Nakatani, T.; Yasui, K.; Fuji, M.; Komurasaki, T.; Tsuzuki, H.; Maekawa, R.; Yoshioka, T.; Kawada, K.; Sugita, K.; Ohtani, M. Highly selective and orally active inhibitors of type IV collagenase (MMP-9 and MMP-2): N-sulfonylamino acid derivatives (1998), J. Med. Chem., 41, 640-649.
[Cheng 2003] Cheng, D.; Shen, Q.; Nan, F.; Qian, Z.; Ye, Q.Z. Purification and characterization of catalytic domains of gelatinase A with or without fibronectin insert for high-throughput inhibitor screening (2003), Protein Expr. Purif., 27, 63-74.
[Briknarova 1999] Briknarova, K.; Grishaev, A.; Banyai, L.; Tordai, H.; Patthy, L.; Llinas, M. The second type II module from human matrix metalloproteinase 2: structure, function and dynamics (1999), Structure, 7, 1235-1245.
[Wang 2006] Wang, M.; Zhao, D.; Spinetti, G.; Zhang, J.; Jiang, L.Q.; Pintus, G.; Monticone, R.; Lakatta, E.G. Matrix metalloproteinase 2 activation of transforming growth factor-beta1 (TGF-beta1) and TGF-beta1-type II receptor signaling within the aged arterial wall (2006), Arterioscler. Thromb. Vasc. Biol., 26, 1503-1509.
[Xu 2005] Xu, X.; Chen, Z.; Wang, Y.; Yamada, Y.; Steffensen, B. Functional basis for the overlap in ligand interactions and substrate specificities of matrix metalloproteinases-9 and -2 (2005), Biochem. J., 392, 127-134.
[Rossello 2004] Rossello, A.; Nuti, E.; Orlandini, E.; Carelli, P.; Rapposelli, S.; Macchia, M.; Minutolo, F.; Carbonaro, L.; Albini, A.; Benelli, R.; Cercignani, G.; Murphy, G.; Balsamo, A. New N-arylsulfonyl-N-alkoxyaminoacetohydroxamic acids as selective inhibitors of gelatinase A (MMP-2) (2004), Bioorg. Med. Chem., 12, 2441-2450.
[Banerji 2004] Banerji, A.; Chakrabarti, J.; Mitra, A.; Chatterjee, A. Effect of curcumin on gelatinase A (MMP-2) activity in B16F10 melanoma cells (2004), Cancer Lett., 211, 235-242.
[Kozaci 2006] Kozaci, L.D.; Guner, A.; Oktay, G.; Guner, G. Alterations in biochemical components of extracellular matrix in intervertebral disc herniation: role of MMP-2 and TIMP-2 in type II collagen loss (2006), Cell Biochem. Funct., 24, 431-436.
[Hasebe 2006] Hasebe, T.; Hartman, R.; Matsuda, H.; Shi, Y.B. Spatial and temporal expression profiles suggest the involvement of gelatinase A and membrane type 1 matrix metalloproteinase in amphibian metamorphosis (2006), Cell Tissue Res., 324, 105-116.
[Calabro 2004] Calabro, A.; Grappone, C.; Pellegrini, G.; Evangelista, S.; Tramontana, M.; Schuppan, D.; Herbst, H.; Milani, S. Spatial and temporal pattern of expression of interstitial collagenase, stromelysin/transin, gelatinase A, and TIMP-1 during experimental gastric ulcer healing (2004), Digestion, 70, 127-138.
[Di Carlo 2005] Di Carlo, A.; Terracciano, D.; Mariano, A.; Macchia, V. Matrix metalloproteinase-2 and matrix metalloproteinase-9 type IV collagenases in serum of patients with pleural effusions (2005), Int. J. Oncol., 26, 1363-1368.
[Khorramizadeh 2005] Khorramizadeh, M.R.; Aalizadeh, N.; Pezeshki, M.; Ghahary, A.; Zeraati, H.; Berahmeh, A.; Safa, O.; Saadat, F. Determination of gelatinase A using a modified indirect hemagglutination assay in human prostate cancer screening and assessment of its correlation with prostate-specific antigen parameters (2005), Int. J. Urol., 12, 637-643.
[Karagiannis 2004] Karagiannis, E.D.; Popel, A.S. A theoretical model of type I collagen proteolysis by matrix metalloproteinase (MMP) 2 and membrane type 1 MMP in the presence of tissue inhibitor of metalloproteinase 2 (2004), J. Biol. Chem., 279, 39105-39114.
[Tam 2004] Tam, E.M.; Moore, T.R.; Butler, G.S.; Overall, C.M. Characterization of the distinct collagen binding, helicase and cleavage mechanisms of matrix metalloproteinase 2 and 14 (gelatinase A and MT1-MMP): the differential roles of the MMP hemopexin c domains and the MMP-2 fibronectin type II modules in collage (2004), J. Biol. Chem., 279, 43336-43344.
[Gehrmann 2004] Gehrmann, M.L.; Douglas, J.T.; Banyai, L.; Tordai, H.; Patthy, L.; Llinas, M. Modular autonomy, ligand specificity, and functional cooperativity of the three in-tandem fibronectin type II repeats from human matrix metalloproteinase 2 (2004), J. Biol. Chem., 279, 46921-46929.
[Kato 2005] Kato, K.; Hara, A.; Kuno, T.; Kitaori, N.; Huilan, Z.; Mori, H.; Toida, M.; Shibata, T. Matrix metalloproteinases 2 and 9 in oral squamous cell carcinomas: manifestation and localization of their activity (2005), J. Cancer Res. Clin. Oncol., 131, 340-346.
[Gonzalez-Cuevas 2006] Gonzalez-Cuevas, J.; Bueno-Topete, M.; Armendariz-Borunda, J. Urokinase plasminogen activator stimulates function of active forms of stromelysin and gelatinases (MMP-2 and MMP-9) in cirrhotic tissue (2006), J. Gastroenterol. Hepatol., 21, 1544-1554.
[Ikejiri 2005] Ikejiri, M.; Bernardo, M.M.; Meroueh, S.O.; Brown, S.; Chang, M.; Fridman, R.; Mobashery, S. Design, synthesis, and evaluation of a mechanism-based inhibitor for gelatinase A (2005), J. Org. Chem., 70, 5709-5712.
[Xu 2004] Xu, X.; Wang, Y.; Lauer-Fields, J.L.; Fields, G.B.; Steffensen, B. Contributions of the MMP-2 collagen binding domain to gelatin cleavage. Substrate binding via the collagen binding domain is required for hydrolysis of gelatin but not short peptides (2004), Matrix Biol., 23, 171-181.
[Das 2004] Das, S.; Mandal, M.; Mandal, A.; Chakraborti, T.; Chakraborti, S. Identification, purification and characterization of matrix metalloproteinase-2 in bovine pulmonary artery smooth muscle plasma membrane (2004), Mol. Cell. Biochem., 258, 73-89.
[Di Carlo 2006] Di Carlo, A.; Terracciano, D.; Mariano, A.; Macchia, V. Urinary gelatinase activities (matrix metalloproteinases 2 and 9) in human bladder tumors (2006), Oncol. Rep., 15, 1321-1326.
[Mountain 2007] Mountain, D.J.; Singh, M.; Menon, B.; Singh, K. Interleukin-1beta increases expression and activity of matrix metalloproteinase-2 in cardiac microvascular endothelial cells: role of PKCalpha/beta1 and MAPKs (2007), Am. J. Physiol. Cell Physiol., 292, C867-C875.
[Monaco 2007] Monaco, S.; Gioia, M.; Rodriguez, J.; Fasciglione, G.F.; Di Pierro, D.; Lupidi, G.; Krippahl, L.; Marini, S.; Coletta, M. Modulation of the proteolytic activity of matrix metalloproteinase-2 (gelatinase A) on fibrinogen (2007), Biochem. J., 402, 503-513.
[Xu 2007] Xu, X.; Chen, Z.; Wang, Y.; Bonewald, L.; Steffensen, B. Inhibition of MMP-2 gelatinolysis by targeting exodomain-substrate interactions (2007), Biochem. J., 406, 147-155.
[Moroy 2007] Moroy, G.; Denhez, C.; El Mourabit, H.; Toribio, A.; Dassonville, A.; Decarme, M.; Renault, J.H.; Mirand, C.; Bellon, G.; Sapi, J.; Alix, A.J.; Hornebeck, W.; Bourguet, E. Simultaneous presence of unsaturation and long alkyl chain at P1 of Ilomastat confers selectivity for gelatinase A (MMP-2) over gelatinase B (MMP-9) inhibition as shown by molecular modelling studies (2007), Bioorg. Med. Chem., 15, 4753-4766.
[Falcinelli 2007] Falcinelli, E.; Giannini, S.; Boschetti, E.; Gresele, P. Platelets release active matrix metalloproteinase-2 in vivo in humans at a site of vascular injury: lack of inhibition by aspirin (2007), Br. J. Haematol., 138, 221-230.
[Zhao 2007] Zhao, J.X.; Yang, L.P.; Wang, Y.F.; Qin, L.P.; Liu, D.Q.; Bai, C.X.; Nan, X.; Shi, S.S.; Pei, X.J. Gelatinolytic activity of matrix metalloproteinase-2 and matrix metalloproteinase-9 in rat brain after implantation of 9L rat glioma cells (2007), Eur. J. Neurol., 14, 510-516.
[Emara 2006] Emara, M.; Cheung, P.Y. Inhibition of sulfur compounds and antioxidants on MMP-2 and -9 at the activity level found during neonatal hypoxia-reoxygenation (2006), Eur. J. Pharmacol., 544, 168-173.
[Hwang 2006] Hwang, E.S.; Lee, H.J. Allyl isothiocyanate and its N-acetylcysteine conjugate suppress metastasis via inhibition of invasion, migration, and matrix metalloproteinase-2/-9 activities in SK-Hep 1 human hepatoma cells (2006), Exp. Biol. Med. (Maywood), 231, 421-430.
[Sariahmetoglu 2007] Sariahmetoglu, M.; Crawford, B.D.; Leon, H.; Sawicka, J.; Li, L.; Ballermann, B.J.; Holmes, C.; Berthiaume, L.G.; Holt, A.; Sawicki, G.; Schulz, R. Regulation of matrix metalloproteinase-2 (MMP-2) activity by phosphorylation (2007), FASEB J., 21, 2486-2495.
[Kim 2006] Kim, M.M.; Kim, S.K. Chitooligosaccharides inhibit activation and expression of matrix metalloproteinase-2 in human dermal fibroblasts (2006), FEBS Lett., 580, 2661-2666.
[Bogusiewicz 2007] Bogusiewicz, M.; Stryjecka-Zimmer, M.; Postawski, K.; Jakimiuk, A.J.; Rechberger, T. Activity of matrix metalloproteinase-2 and -9 and contents of their tissue inhibitors in uterine leiomyoma and corresponding myometrium (2007), Gynecol. Endocrinol., 23, 541-546.
[Strek 2007] Strek, M.; Gorlach, S.; Podsedek, A.; Sosnowska, D.; Koziolkiewicz, M.; Hrabec, Z.; Hrabec, E. Procyanidin oligomers from Japanese quince (Chaenomeles japonica) fruit inhibit activity of MMP-2 and MMP-9 metalloproteinases (2007), J. Agric. Food Chem., 55, 6447-6452.
[Higashi 2008] Higashi, S.; Miyazaki, K. Identification of amino acid residues of the matrix metalloproteinase-2 essential for its selective inhibition by beta-amyloid precursor protein-derived inhibitor (2008), J. Biol. Chem., 283, 10068-10078.
[Jin 2007] Jin, E.J.; Park, K.S.; Bang, O.S.; Kang, S.S. Akt signaling regulates actin organization via modulation of MMP-2 activity during chondrogenesis of chick wing limb bud mesenchymal cells (2007), J. Cell. Biochem., 102, 252-261.
[Mazzoni 2007] Mazzoni, A.; Mannello, F.; Tay, F.R.; Tonti, G.A.; Papa, S.; Mazzotti, G.; Di Lenarda, R.; Pashley, D.H.; Breschi, L. Zymographic analysis and characterization of MMP-2 and -9 forms in human sound dentin (2007), J. Dent. Res., 86, 436-440.
[Gao 2007] Gao, L.; Kang, L.; Chen, Q.; Chen, C.; Xu, B.; Jiang, S. Advanced glycation end products inhibit production and activity of matrix metalloproteinase-2 in human umbilical vein endothelial cells (2007), J. Int. Med. Res., 35, 709-715.
[Rutges 2008] Rutges, J.; Kummer, J.; Oner, F.; Verbout, A.; Castelein, R.; Roestenburg, H.; Dhert, W.; Creemers, L. Increased MMP-2 activity during intervertebral disc degeneration is correlated to MMP-14 levels (2008), J. Pathol., 214, 523-530.
[Robinet 2008] Robinet, A.; Emonard, H.; Banyai, L.; Laronze, J.Y.; Patthy, L.; Hornebeck, W.; Bellon, G. Collagen-binding domains of gelatinase A and thrombospondin-derived peptides impede endocytic clearance of active gelatinase A and promote HT1080 fibrosarcoma cell invasion (2008), Life Sci., 82, 376-382.
[Wu 2007] Wu, M.; Massaeli, H.; Durston, M.; Mesaeli, N. Differential expression and activity of matrix metalloproteinase-2 and -9 in the calreticulin deficient cells (2007), Matrix Biol., 26, 463-472.
[Nakaichi 2007] Nakaichi, M.; Yunuki, T.; Okuda, M.; Une, S.; Taura, Y. Activity of matrix metalloproteinase-2 (MMP-2) in canine oronasal tumors (2007), Res. Vet. Sci., 82, 271-279.
[Whitlock 2007] Whitlock, G.A.; Dack. K.N.; Dickinson, R.P.; Lewis M.L A novel series of highly selective inhibitors of MMP-3 (2007), Bioorg. Med. Chem. Lett., 17, 6750-6753.
[Tao 2009] Tao, P.; Fisher, J.F.; Shi, Q.; Vreven, T.; Mobashery, S.; Schlegel, H.B. Matrix metalloproteinase 2 inhibition: combined quantum mechanics and molecular mechanics studies of the inhibition mechanism of (4-phenoxyphenylsulfonyl)methylthiirane and its oxirane analogue (2009), Biochemistry, 48, 9839-9847.
[Lisboa 2009] Lisboa, R.A.; Lisboa, F.A.; de Castro Santos, G.; Andrade, M.V.; Cunha-Melo, J.R. Matrix metalloproteinase 2 activity decreases in human periodontal ligament fibroblast cultures submitted to simulated orthodontic force (2009), In Vitro Cell. Dev. Biol. Anim., 45, 614-621.
[Sato 2009] Sato, Y.; Kishi, J.; Suzuki, K.; Nakamura, H.; Hayakawa, T. Sonic extracts from a bacterium related to periapical disease activate gelatinase A and inactivate tissue inhibitor of metalloproteinases TIMP-1 and TIMP-2 (2009), Int. Endod. J., 42, 1104-1111.
[Momi 2009] Momi, S.; Falcinelli, E.; Giannini, S.; Ruggeri, L.; Cecchetti, L.; Corazzi, T.; Libert, C.; Gresele, P. Loss of matrix metalloproteinase 2 in platelets reduces arterial thrombosis in vivo (2009), J. Exp. Med., 206, 2365-2379.
[Marquez-Aguirre 2009] Marquez-Aguirre, A.; Sandoval-Rodriguez, A.; Gonzalez-Cuevas, J.; Bueno-Topete, M.; Navarro-Partida, J.; Arellano-Olivera, I.; Lucano-Landeros, S.; Armendariz-Borunda, J. Adenoviral delivery of dominant-negative transforming growth factor beta type II receptor up-regulates transcriptional repressor SKI-like oncogene, decreases matrix metalloproteinase 2 in hepatic stellate cell and prevents liver fibrosis in rats (2009), J. Gene Med., 11, 207-219.
[Akers 2012] Akers, W.J.; Xu, B.; Lee, H.; Sudlow, G.; Fields, G.B.; Achilefu, S.; Edwards, W.B. Detection of MMP-2 and MMP-9 activity in vivo with a triple-helical peptide optical probe (2012), Bioconjug. Chem., 23, 656-663.
[Santos 2011] Santos, F.C.; Rochel-Maia, S.S.; Fochi, R.A.; Justulin, L.A.; Santos, S.A.; Vilamaior, P.S.; Felisbino, S.L.; Goes, R.M.; Taboga, S.R. MMP-2 and MMP-9 localization and activity in the female prostate during estrous cycle (2011), Gen. Comp. Endocrinol., 173, 419-427.
[Koo 2010] Koo, B.H.; Han, J.H.; Yeom, Y.I.; Kim, D.S. Thrombin-dependent MMP-2 activity is regulated by heparan sulfate (2010), J. Biol. Chem., 285, 41270-41279.
[Gomes 2011] Gomes, J.R.; Omar, N.F.; dos Santos Neves, J.; Narvaes, E.A.; Novaes, P.D. Immunolocalization and activity of the MMP-9 and MMP-2 in odontogenic region of the rat incisor tooth after post shortening procedure (2011), J. Mol. Histol., 42, 153-159.
[Zhang 2011] Zhang, R.; Pan, X.; Huang, Z.; Weber, G.F.; Zhang, G. Osteopontin enhances the expression and activity of MMP-2 via the SDF-1/CXCR4 axis in hepatocellular carcinoma cell lines (2011), PLoS ONE, 6, e23831.
[Diaz 2010] Diaz, N.; Suarez, D.; Suarez, E. Kinetic and binding effects in peptide substrate selectivity of matrix metalloproteinase-2: molecular dynamics and QM/MM calculations (2010), Proteins, 78, 1-11.
[Kawagoe 2013] Kawagoe, M.; Tsuruga, E.; Oka, K.; Sawa, Y.; Ishikawa, H. Matrix metalloproteinase-2 degrades fibrillin-1 and fibrillin-2 of oxytalan fibers in the human eye and periodontal ligaments in vitro (2013), Acta Histochem. Cytochem., 46, 153-159.
[Bauters 2015] Bauters, D.; Scroyen, I.; Van Hul, M.; Lijnen, H. Gelatinase A (MMP-2) promotes murine adipogenesis (2015), Biochim. Biophys. Acta, 1850, 1449-1456.
[Musumeci 2015] Musumeci, G.; Magro, G.; Cardile, V.; Coco, M.; Marzagalli, R.; Castrogiovanni, P.; Imbesi, R.; Graziano, A.; Barone, F.; Di Rosa, M.; Castorina, S.; Castorina, A. Characterization of matrix metalloproteinase-2 and -9, ADAM-10 and N-cadherin expression in human glioblastoma multiforme (2015), Cell Tissue Res., 362, 45-60.
[Koo 2012] Koo, B.; Kim, Y.; Han, J.; Kim, D. Dimerization of matrix metalloproteinase-2 (MMP-2): functional implication in MMP-2 activation (2012), J. Biol. Chem., 287, 22643-22653.
[Higashi 2013] Higashi, S.; Hirose, T.; Takeuchi, T.; Miyazaki, K. Molecular design of a highly selective and strong protein inhibitor against matrix metalloproteinase-2 (MMP-2) (2013), J. Biol. Chem., 288, 9066-9076.
[Goncalves 2012] Goncalves, A.; Meschiari, C.; Stetler-Stevenson, W.; Nonato, M.; Alves, C.; Espreafico, E.; Gerlach, R. Expression of soluble and functional full-length human matrix metalloproteinase-2 in Escherichia coli (2012), J. Biotechnol., 157, 20-24.
[Wang 2014] Wang, C.; Zhan, C.; Cai, Q.; Du, C.; Liu, G.; Su, W.; Cao, M. Expression and characterization of common carp (Cyprinus carpio) matrix metalloproteinase-2 and its activity against type I collagen (2014), J. Biotechnol., 177, 45-52.
[Ren 2019] Ren, X.; Lamb, G.D.; Murphy, R.M. Distribution and activation of matrix metalloproteinase-2 in skeletal muscle fibers (2019), Am. J. Physiol. Cell Physiol., 317, C613-C625 .
[Nejima 2017] Nejima, D.; Zarkouna, Y.; Pujol, P.; Gammoudi, A.; Boussen, H.; Manai, M. Clinicopathologic and prognostic significance of gelatinase A in Tunisian colorectal cancer a case-control study (2017), Appl. Immunohistochem. Mol. Morphol., 25, 64-70 .
[Lesniak-Walentyn 2016] Lesniak-Walentyn, A.; Hrabia, A. Expression and localization of matrix metalloproteinases (MMP-2, -7, -9) and their tissue inhibitors (TIMP-2, -3) in the chicken oviduct during maturation (2016), Cell Tissue Res., 364, 185-197 .
[Lian 2019] Lian, Y.Y.; He, H.H.; Zhang, C.Z.; Li, X.C.; Chen, Y.H. Functional characterization of a matrix metalloproteinase 2 gene in Litopenaeus vannamei (2019), Fish Shellfish Immunol., 84, 404-413 .
[Nishihama 2018] Nishihama, K.; Yasuma, T.; Yano, Y.; D Alessandro-Gabazza, C.N.; Toda, M.; Hinneh, J.A.; Baffour Tonto, P.; Takeshita, A.; Totoki, T.; Mifuji-Moroka, R.; Kobayashi, T.; Iwasa, M.; Takei, Y.; Morser, J.; Cann, I.; Gabazza, E.C. Anti-apoptotic activity of human matrix metalloproteinase-2 attenuates diabetes mellitus (2018), Metab. Clin. Exp., 82, 88-99 .
[Baez 2019] Baez, I.B.; Sampieri, C.L.; Solano, F.C.; Martinez Cazares, M.T.; Montero, H.; Cuevas, R.Z. Activity of matrix metalloproteinase 2 and 9 isoforms in sputum samples from individuals infected with M. tuberculosis (2019), Microb. Pathog., 135, 103607 .
[Abu Bakar 2019] Abu Bakar, A.R.; Ripen, A.M.; Merican, A.F.; Mohamad, S.B. Enzymatic inhibitory activity of Ficus deltoidea leaf extract on matrix metalloproteinase-2, 8 and 9 (2019), Nat. Prod. Res., 33, 1765-1768 .
[Kopaliani 2016] Kopaliani, I.; Martin, M.; Zatschler, B.; Mueller, B.; Deussen, A. Whey peptide isoleucine-tryptophan inhibits expression and activity of matrix metalloproteinase-2 in rat aorta (2016), Peptides, 82, 52-59 .
[Jana 2016] Jana, S.; Chatterjee, K.; Ray, A.K.; DasMahapatra, P.; Swarnakar, S. Regulation of matrix metalloproteinase-2 activity by COX-2-PGE2-pAKT axis promotes angiogenesis in endometriosis (2016), PLoS ONE, 11, e0163540 .
[Yan 2018] Yan, L.; Jin, T.; Chen, Y.; Zhan, C.; Zhang, L.; Weng, L.; Liu, G.; Cao, M. Characterization of a recombinant matrix metalloproteinase-2 from sea cucumber (Stichopus japonicas) and its application to prepare bioactive collagen hydrolysate (2018), Process Biochem., 72, 63-70 .
[Nicolai 2017] Nicolai, E.; Sinibaldi, F.; Sannino, G.; Lagana, G.; Basoli, F.; Licoccia, S.; Cozza, P.; Santucci, R.; Piro, M.C. Omega-3 and omega-6 fatty acids act as inhibitors of the matrix metalloproteinase-2 and matrix metalloproteinase-9 activity (2017), Protein J., 36, 278-285 .